PTPRB
Organism: Homo sapiens
Modification: dephosphorylation
Protein name: Receptor-type tyrosine-protein phosphatase beta

Substrates and sites (the sources may list a subunit or partner of the modifying enzyme):
INSR: Tyr999 [SIGNOR; PMID 10734133]; Tyr1185 [SIGNOR; PMID 10734133]; Tyr1189 [SIGNOR; PMID 10734133]; Tyr1190 [SIGNOR; PMID 10734133]
KDR: Tyr1175 [DEPOD, SIGNOR; PMID 19136612]
MET: Tyr1356 [DEPOD, SIGNOR; PMID 21454675, 16101282]
NOS3: Tyr81 [SIGNOR; PMID 32653904]